Pentose Phosphate Cycle in Lactococcus lactis
Subsystem of OptFlux repository model iNF518, a genome-scale metabolic model of Lactococcus lactis. It holds 1 reaction and 2 genes.

- alpha D Ribose 5 phosphate ⇌ D Ribulose 5 phosphate in the cytoplasm. ribose 5 phosphate isomerase (EC 5.3.1.6), encoded by llmg_2511 or llmg_0958.